Clarexpoxcin A, Clarexpoxcin B, Clarexpoxcin C, Clarexpoxcin D and 1 more biosynthetic gene cluster from uncultured bacterium AR_456 (MIBiG BGC0001203)

Organism: uncultured bacterium AR_456 (NCBI taxon 1630014)
Biosynthetic class: NRPS, Type I; PKS
Locus: KP830094.1
Annotation: completeness unknown, quality questionable.

Compounds
- Clarexpoxcin A: C32H58N4O8, 626.4255 Da; class Linear; moieties epoxide; SMILES OC(CCCCCCC(N(C)[C@@H](CC(C)C)C(N[C@@H](C(C)C)C(N[C@H]([C@@H](C)O)C(N[C@@H](C)C(C1(OC1)C)=O)=O)=O)=O)=O)(C)C; structure evidence: NMR [doi:10.1073/pnas.1501124112]; Mass spectrometry [doi:10.1073/pnas.1501124112]
- Clarexpoxcin B: C33H60N4O8, 640.4411 Da; class Linear; moieties epoxide; SMILES O=C(N(C)[C@@H](CC(C)C)C(N[C@@H](C(C)C)C(N[C@H]([C@@H](C)O)C(N[C@@H](C)C(C1(OC1)C)=O)=O)=O)=O)CCCCCCC(C(C)O)C; structure evidence: NMR [doi:10.1073/pnas.1501124112]; Mass spectrometry [doi:10.1073/pnas.1501124112]
- Clarexpoxcin C: C31H56N4O8, 612.4098 Da; class Linear; moieties epoxide; SMILES O=C(N(C)[C@@H](CC(C)C)C(N[C@@H](C(C)C)C(N[C@H]([C@@H](C)O)C(N[C@@H](C)C(C1(OC1)CO)=O)=O)=O)=O)CCCCCC(C)C; structure evidence: NMR [doi:10.1073/pnas.1501124112]; Mass spectrometry [doi:10.1073/pnas.1501124112]
- Clarexpoxcin D: C31H56N4O7, 596.4149 Da; class Linear; moieties epoxide; SMILES O=C(N(C)[C@@H](CC(C)C)C(N[C@@H](C(C)C)C(N[C@H]([C@@H](C)O)C(N[C@@H](C)C(C1(OC1)C)=O)=O)=O)=O)CCCCCC(C)C; structure evidence: NMR [doi:10.1073/pnas.1501124112]; Mass spectrometry [doi:10.1073/pnas.1501124112]
- Clarexpoxcin E: C32H59ClN4O8, 662.4021 Da; class Linear; moieties epoxide, halogen; SMILES O=C(N(C)[C@@H](CC(C)C)C(N[C@@H](C(C)C)C(N[C@H]([C@@H](C)O)C(N[C@@H](C)C(C(O)(CCl)C)=O)=O)=O)=O)CCCCCCC(C)(O)C; structure evidence: NMR [doi:10.1073/pnas.1501124112]; Mass spectrometry [doi:10.1073/pnas.1501124112]

Assembly line
Modules named Unk have no recorded position, so they may be out of order or listed twice.
Module Unk01 on AKA59447.1 (NRPS type1): adenylation selecting leucine [Structure-based inference; Sequence-based prediction]
Module Unk02 on AKA59447.1 (NRPS type1): adenylation selecting valine [Structure-based inference; Sequence-based prediction]
Module Unk03 on AKA59447.1 (NRPS type1): adenylation selecting threonine [Structure-based inference; Sequence-based prediction]
Module Unk04 on AKA59447.1 (NRPS type1): adenylation selecting alanine [Structure-based inference; Sequence-based prediction]

Genes, in cluster order
- AKA59445.1: 5-methyltetrahydropteroyltriglutamate-- homocysteine methyltransferase
- AKA59446.1: FAD-linked oxidase. predicted role: biosynthetic, additional
- AKA59447.1: non-ribosomal peptide synthetase. predicted role: biosynthetic; domain order Condensation_Starter - AMP-binding - nMT - PCP - Condensation_LCL - AMP-binding - PCP - Condensation_LCL - AMP-binding - PCP - Condensation_LCL - AMP-binding - PCP
- AKA59448.1: polyketide synthase. predicted role: biosynthetic; domain order PKS_KS(Hybrid-KS) - PKS_AT - cMT - PCP
- AKA59449.1: acyl-CoA dehydrogenase. predicted role: biosynthetic, additional; domains Acyl-CoA_dh_N, Acyl-CoA_dh_M, Acyl-CoA_dh_1
- AKA59450.1: cytochrome P450 hydroxylase. predicted role: biosynthetic, additional; domains p450
- AKA59451.1: proteasome subunit beta
- AKA59452.1: nitrilase. predicted role: biosynthetic, additional
- AKA59453.1: hypothetical protein
- AKA59454.1: hypothetical protein
- AKA59455.1: serine phosphatase. predicted role: other
- AKA59456.1: hypothetical protein
- AKA59457.1: hypothetical protein
- AKA59458.1: phytoene dehydrogenase. predicted role: biosynthetic, additional; domains DAO
- AKA59459.1: polyketide cyclase. domain order Polyketide_cyc2
- AKA59460.1: membrane protein
- AKA59461.1: cytochrome C oxidase
- AKA59462.1: 2OG Fe(II) oxygenase. predicted role: biosynthetic, additional; domains 2OG-FeII_Oxy
- AKA59463.1: 2OG Fe(II) oxygenase

References: PMID 25831524, doi:10.1073/pnas.1501124112